Protein complexes predicted from mass spectrometry experiments, hu.MAP 3.0, confidence level 6 of 6 (1 is the highest)
Organism: Homo sapiens
Each line gives the genes, then the name.

PCDHGA12, CDON, C18orf32 -> Complex 11558.1
ZBED4, ZNF253, FAXC, PGBD2 -> Complex 11559.1
NHERF2, RIPOR3, SRPK3 -> Complex 11560.1
GUCY1A2, MXRA7, GUCY1A1, GUCY1B1, NOX5 -> Complex 11561.1
FAAH, TMEM268 -> Complex 11562.1
SKIL, GATA2, JMJD1C, MPND -> Complex 11563.1
GLRA2, NUP35 -> Complex 11564.1
OPN1LW, ZNF829, CRYBG1 -> Complex 11565.1
UBE2J2, TPK1 -> Complex 11566.1
CHL1, ANK2, FAM135B, ALG2 -> Complex 11567.1
SIAH2, PRR20C, EXOC3L2, SIAH1, JSRP1, SAMD11 -> Complex 11568.1
SPMIP9, STMN3 -> Complex 11569.1
GCNT3, HSD17B1, HIVEP1, ACADL, AFAP1L1, SELENOS, KLHDC2 -> Complex 11570.1
SHTN1, PAFAH1B1, PAFAH1B2, PAFAH1B3, DIXDC1, CFAP141, FAM124A, KIF20B, CCSER1, NDEL1, CCSER2, ANKRD26 -> Complex 11571.1
CCL22, KDM4A, FN3KRP -> Complex 11572.1
CLSTN1, LYPD5 -> Complex 11573.1
TP53I13, PCDHB12, PCDHB11 -> Complex 11574.1
MAPKAPK2, RSRC2, TTPAL -> Complex 11575.1
KANSL1L, PHF20L1, C9JHY2, MSL1, KANSL1, MSL3, MCRS1, PHF20, KAT8, KANSL2, MSL2, DUS2, KANSL3 -> Complex 11576.1
RCCD1, GLI3, TBCC -> Complex 11577.1
CDX1, GGACT -> Complex 11578.1
CHTF8, PHOSPHO1, CHTF18, RNPEPL1, DKK4 -> Complex 11579.1
ELAPOR2, PROM1, ARMH4 -> Complex 11580.1
EPHA3, UNC5B, MARCHF1, LRRIQ1 -> Complex 11581.1
CHP2, ASAH1, GLT1D1 -> Complex 11582.1
ARMCX4, DPAGT1, OLFML3 -> Complex 11583.1
WDR4, METTL1 -> Complex 11584.1
ASB14, AQP9, SPATA19, CCDC126, MFF -> Complex 11585.1
ADAM23, ADAM11, IGFL3 -> Complex 11586.1
OPCML, MBLAC2, FLRT3 -> Complex 11587.1
ASIC2, TMEM17, CRYGN, B9D2, TMEM231, MKS1, CC2D2A, B9D1 -> Complex 11588.1
HSD17B1, IL5RA, OLFML2A, AFAP1L1 -> Complex 11589.1
MYC, RASA1, CHD9 -> Complex 11590.1
CYCS, COX10, COA8, DPH7 -> Complex 11591.1
KLHL2, UPRT, WNK3, TRIM8, UCK1, UCKL1 -> Complex 11592.1
SLC17A2, ABCD4, SLC43A1, KCNT2, LRRC8D, PIGQ, ABCB9, ANO10, MARCHF4 -> Complex 11593.1
DUSP6, ADIPOR2 -> Complex 11594.1
SLC38A3, CACNG6, RNF121 -> Complex 11595.1
CLPSL1, KIF14, GORAB, SLC30A6, CCDC89, SLC30A5, BLZF1, GORASP2, SLC24A3, TMED7 -> Complex 11596.1
GPC4, GPC1, GPC3, CEACAM7, LRRTM3, HBEGF, GPC6, USP3 -> Complex 11597.1
